Systematic Study of Dysregulated MicroRNA in Type 2 Diabetes Mellitus
A Systematic Study of Dysregulated MicroRNA in Type 2 Diabetes Mellitus. Yuqing He, et al. Int J Mol Sci. 2017 Mar;18(3):456. PMC5372489, F3a

Schematic diagram of the microRNA-mRNA interaction networks in adipose tissue. The networks are built based on the KEGG pathway map: T2DM pathway (KEGG hsa04930) (A); adipocytokine pathway (KEGG hsa04920) (B); and insulin signaling pathway (KEGG hsa04910) (C). The genes are indicated by circles and miRNAs by squares. See the legend of A for descriptions of node shape, edge size, edge color and arrow shapes. The identity of genes and miRNAs involved in the process are listed, and the colors indicate the relative expression changes in T2DM adipose tissues compared to the control; red indicates higher level in patients; and green represents lower levels compared to the control. The mRNA expression levels were obtained from GSE16415 (available online: https://www.ncbi.nlm.nih.gov/geo/query/acc.cgi?acc=GSE16415).

Automatic matches of the figure's words to Homo sapiens gene names (unchecked): TNF, CACNA1C, INSR, IGF1R, INSRR, SLC2A4, IRS1, PRKCD, PRKCE, IRS2, MIR17, MAPK10, PIK3R2, INS, CRK, FLOT1, FLOT2, ACACA, TYRO3, GSK3A, GSK3B, GYS1, GYS2, CALM2, CALM3, PICALM, SNAP91, CALM1, SLC12A3, TSC1, TESC, TSC2, PHKA2, PHKA1, PHKB, PHKG1, PHKG2, PRKAR1A, PRKAR1B, PRKAR2A, PRKAR2B, PTPRR, KRAS, NRAS, MAPK1, MAPK3, MAPK11, MAPK12, MAPK13, MAPK14, MAPK8, MAPK9
